A biochemical reaction

## Equation
Phenylacetyl-CoA + H2O + 2 Quinone <=> Phenylglyoxylyl-CoA + 2 Hydroquinone

## Compounds
- H2O (C00001, H2O)
- Phenylacetyl-CoA (C00582, C29H42N7O17P3S)
- Phenylglyoxylyl-CoA (C15524, C29H40N7O18P3S)
- Quinone (C15602)
- Hydroquinone (C15603)

## Substrate-product pairs
- Phenylacetyl-CoA / Phenylglyoxylyl-CoA (RC01844)

## Pathways
- Phenylalanine metabolism (map00360)
- Metabolic pathways (map01100)

This reaction is phenylacetyl-CoA:quinone oxidoreductase.
KEGG reaction R07222

## Enzymes
- phenylacetyl-CoA dehydrogenase (EC 1.17.5.1)

## Orthologs
- phenylacetyl-CoA:acceptor oxidoreductase accessory protein (padA, K18360)
- phenylacetyl-CoA:acceptor oxidoreductase (padB, K18361)
- phenylacetyl-CoA:acceptor oxidoreductase 27-kDa subunit (padC, K18362)
- phenylacetyl-CoA:acceptor oxidoreductase 26-kDa subunit (padD, K18363)

## Cross-references
- RHEA: 15708
